Curated chemical-gene interactions, Comparative Toxicogenomics Database
Organism: Macaca fascicularis

The compound results in increased expression of mRNA:
- AVP, CRH (PMID 11568361)

Compound: Tetrachlorodibenzodioxin (MeSH D013749)
